Kinetic measurements of one enzymatic reaction
Ovis aries: gamma-glutamyltransferase (EC 2.3.2.2). Source: Kinetic studies of sheep kidney gamma-glutamyl transpeptidase (PMID 7566).
  - forward direction; tissue kidney; pH 9, 37 °C; Km(L-alpha-Methyl-gamma-glutamyl-L-alpha-aminobutyrate) 0.0029 M

Reaction: H2O + L-alpha-Methyl-gamma-glutamyl-L-alpha-aminobutyrate <-> L-alpha-Aminobutyrate + L-alpha-Methyl glutamate (SABIO-RK)